MNXR194771: xylan 1,4-beta-xylosidase

Reaction: D-xylotriose + H2O = beta-D-xylose + D-xylobiose
Mass and charge balanced.
EC numbers: 3.2.1.37 (xylan 1,4-beta-xylosidase)

The same reaction in each source database:
- SABIO-RK 15309: H2O + Xylotriose = beta-D-Xylose + Xylobiose
